Organism: Homo sapiens

Ligands in cell-cell communication lists:
- LEP (Leptin): listed by Cellinker (via LIANA), ICELLNET v2, LIANA consensus, NicheNet v2; Growth factor: Insulin family; PMID 32822567
- MPZ (Myelin protein P0): listed by Cellinker (via LIANA), NicheNet v2
- NCAM1 (Neural cell adhesion molecule 1): listed by Cellinker (via LIANA), NicheNet v2
- ICAM5 (Intercellular adhesion molecule 5): listed by ICELLNET v2; Cell adhesion; PMID 32822567
- IGFBP7 (Insulin-like growth factor-binding protein 7): listed by ICELLNET v2; Growth factor: Insulin family; PMID 32822567
- IGFBPL1 (Insulin-like growth factor-binding protein-like 1): listed by ICELLNET v2; Growth factor: Insulin family; PMID 32822567
- IL6R (Interleukin-6 receptor subunit alpha): listed by Cellinker (via LIANA)
- LTF (Lactotransferrin): listed by ICELLNET v2; Growth factor: Insulin family; PMID 32822567
- PIGR (Polymeric immunoglobulin receptor): listed by Cellinker (via LIANA)
- PRTG (Protogenin): listed by Cellinker (via LIANA)
- WFIKKN2 (WAP, Kazal, immunoglobulin, Kunitz and NTR domain-containing protein 2): listed by ICELLNET v2; Growth factor: Insulin family; PMID 32822567

Receptor: ISLR2
Protein name: Immunoglobulin superfamily containing leucine-rich repeat protein 2